A mathematical model (Homo sapiens)

- dITP [cyto]: symbol CC00987_cyto
- TAG180_181_205 [lyso]: symbol CC00167_lyso
- TAG180_181_224 [lyso]: symbol CC00168_lyso
- PE_pool [lyso]: symbol CC00020_lyso
- 4,4_Dimethyl_5alpha_cholesta_8,14,24_trien_3beta_ol [peroxy]: symbol CC02027_peroxy
- TAG182_203_205 [micro]: symbol CC00182_micro
- Tropomyosin_alpha1_chain [cyto]: symbol CC00006_cyto
- Stearate [micro]: symbol CC01013_micro
- alpha_Sarcoglycan [cyto]: symbol CC00005_cyto
- Cholesterol_ester_gla [micro]: symbol CC02222_micro
- Stearidonoyl_CoA [mito]: symbol CC00032_mito
- Decanoyl_ACP [cyto]: symbol CC01817_cyto
- Glucose_1P [cyto]: symbol CC00323_cyto
- Hexadecanal [mito]: symbol CC00625_mito
- TAG203_204_205 [lyso]: symbol CC00194_lyso
- 1MG182_3P [cyto]: symbol CC00057_cyto
- Hypotaurine [cyto]: symbol CC00626_cyto
- UDP_glucuronate [cyto]: symbol CC00382_cyto
- Hexanoyl_CoA [mito]: symbol CC01629_mito
- LPC00_204 [micro]: symbol CC00215_micro
- 3_Sulfopyruvate [cyto]: symbol CC01719_cyto
- Xanthurenate [cyto]: symbol CC01165_cyto
- Threonine [ext]: symbol CC00399_ext
- Methacrylyl_CoA [peroxy]: symbol CC01342_peroxy
- 2_Oxo_3_methylvalerate [mito]: symbol CC01343_mito
- TAG180_181_225 [micro]: symbol CC00169_micro
- 4_Aminobutyrate [mito]: symbol CC00504_mito
- Lanosterol [peroxy]: symbol CC01053_peroxy
- Nicotinamide [cyto]: symbol CC00369_cyto
- Proline [ext]: symbol CC00365_ext
- O2 [ext]: symbol CC00237_ext
- TAG182_203_225 [cyto]: symbol CC00184_cyto
- 4_Trimethylammoniobutanal [mito]: symbol CC00907_mito
- DG204_224 [lyso]: symbol CC00064_lyso
- DG182_202 [cyto]: symbol CC00067_cyto
- Anthranilate [cyto]: symbol CC00327_cyto
- CDP_DG181_181 [cyto]: symbol CC02463_cyto
- Zymosterol [peroxy]: symbol CC01670_peroxy
- ADP [cyto]: symbol CC00238_cyto
- GlcCerd181_180 [micro]: symbol CC00207_micro
- Glyceraldehyde [mito]: symbol CC00656_mito
- Nicotinate [cyto]: symbol CC00450_cyto
- cis_Aconitate [mito]: symbol CC00562_mito
- _R__3_Hydroxybutanoate [mito]: symbol CC00881_mito
- TAG160_161_226 [micro]: symbol CC00160_micro
- PE160_161 [lyso]: symbol CC00102_lyso
- L_Lactate [cyto]: symbol CC00397_cyto
- PS225_226 [cyto]: symbol CC00092_cyto
- ACP [cyto]: symbol CC00427_cyto
- 4_Maleylacetoacetate [cyto]: symbol CC00855_cyto
- TAG182_203_203 [lyso]: symbol CC00180_lyso
- Protein N6,N6_dimethyl_L_lysine [cyto]: symbol CC01726_cyto
- PG181_181 [mito]: symbol CC00119_mito
- UDP_N_acetyl_D_galactosamine [micro]: symbol CC00410_micro
- Nicotinate D_ribonucleoside [cyto]: symbol CC01847_cyto
- D_3_Amino_isobutanoate [mito]: symbol CC00935_mito
- Indole_acetaldehyde [cyto]: symbol CC00687_cyto
- 2_Oxobutyrate [cyto]: symbol CC00328_cyto
- Dihydrolipoamide [mito]: symbol CC00657_mito
- Cholesterol_ester_palm [cyto]: symbol CC02216_cyto
- PC180_181 [lyso]: symbol CC00095_lyso
- Glycerate [mito]: symbol CC00455_mito
- Xanthurenate [ext]: symbol CC01165_ext
- CMP [cyto]: symbol CC00280_cyto
- Desmosterol [peroxy]: symbol CC01067_peroxy
- dGTP [mito]: symbol CC00472_mito
- dCTP [mito]: symbol CC00587_mito
- Palmitolate [cyto]: symbol CC02178_cyto
- CTP [mito]: symbol CC00286_mito
- THF [ext]: symbol CC00322_ext
- CL182_182_182_182 [mito]: symbol CC00134_mito
- UTP [cyto]: symbol CC00297_cyto
- OAA [cyto]: symbol CC00264_cyto
- Cholesterol [lyso]: symbol CC00398_lyso
- Malate [cyto]: symbol CC00366_cyto
- N_Formyl_L_glutamate [cyto]: symbol CC00860_cyto
- Cholesterol_ester_ala [micro]: symbol CC02221_micro
- Histidine [cyto]: symbol CC00353_cyto
- PI182_203 [lyso]: symbol CC00130_lyso
- Cholesterol_ester_laur [cyto]: symbol CC00038_cyto
- Presqualene_PP [peroxy]: symbol CC01338_peroxy
- LPC182_00 [cyto]: symbol CC00214_cyto
- _R__3_Hydroxybutanoate [ext]: symbol CC00881_ext
- PEP [mito]: symbol CC00296_mito
- TAG182_204_224 [cyto]: symbol CC00177_cyto
- ApoE [lyso]: symbol CC00229_lyso
- PS203_204 [lyso]: symbol CC00093_lyso
- GalCerd181_180 [lyso]: symbol CC00205_lyso
- Stearate [lyso]: symbol CC01013_lyso
- GalCerd181_160 [micro]: symbol CC00204_micro
- TAG182_202_204 [cyto]: symbol CC00187_cyto
- Uracil [ext]: symbol CC00326_ext
- 4alpha_Methylzymosterol [micro]: symbol CC02305_micro
- L_2_Aminoadipate [mito]: symbol CC00819_mito
- Eicosadienoic_acid [micro]: symbol CC00144_micro
- Phenylalanine [mito]: symbol CC00301_mito
- CDP_DG180_181 [mito]: symbol CC00079_mito
- Deoxyguanosine [mito]: symbol CC00500_mito
- Cholesterol_ester_dihomogla [lyso]: symbol CC00040_lyso
- gamma_Linolenate [cyto]: symbol CC01976_cyto
- Succinate semialdehyde [mito]: symbol CC00430_mito
- Octanoyl_ACP [cyto]: symbol CC01814_cyto
- Spermine [ext]: symbol CC00745_ext
- Glutaryl_CoA [mito]: symbol CC00631_mito
- D_Xylulose_5P [cyto]: symbol CC00429_cyto
- Docosapentaenoyl_CoA [mito]: symbol CC00142_mito
- PC203_204 [cyto]: symbol CC00101_cyto
- TAG180_181_225 [cyto]: symbol CC00169_cyto
- TAG182_202_226 [cyto]: symbol CC00191_cyto
- CL182_182_182_183 [mito]: symbol CC00135_mito
- Deoxyuridine [ext]: symbol CC00630_ext
- GlcCerd181_160 [cyto]: symbol CC00206_cyto
- lauric_acid [ext]: symbol CC02367_ext
- NH4+ [ext]: symbol CC00985_ext
- LPC160_00 [cyto]: symbol CC00210_cyto
- PC182_204 [lyso]: symbol CC00097_lyso
- 1MG180_3P [cyto]: symbol CC00056_cyto
- N6,N6,N6_Trimethyl_L_lysine [mito]: symbol CC01402_mito
- NADP+ [peroxy]: symbol CC00236_peroxy
- Dihydrofolate [cyto]: symbol CC00560_cyto
- 2_Methylacetoacetyl_CoA [mito]: symbol CC01321_mito
- HMG_CoA [mito]: symbol CC00522_mito
- N6,N6,N6_Trimethyl_L_lysine [cyto]: symbol CC01402_cyto
- TAG180_181_202 [cyto]: symbol CC00164_cyto
- Lipoamide [mito]: symbol CC00445_mito
- DG225_226_P [cyto]: symbol CC00076_cyto
- PC225_226 [cyto]: symbol CC00100_cyto
- Docosatetraenoic_acid [lyso]: symbol CC00028_lyso
- dTMP [cyto]: symbol CC00528_cyto
- 5_Methyl_THF [ext]: symbol CC00578_ext
- SM_d181_180 [lyso]: symbol CC00209_lyso
- 4__2_Amino_3_hydroxyphenyl__2,4_dioxobutanoate [cyto]: symbol CC01766_cyto
- NADH [peroxy]: symbol CC00234_peroxy
- Citrate [ext]: symbol CC00373_ext
- 2_Amino_3_oxoadipate [mito]: symbol CC01715_mito
- TAG182_203_226 [cyto]: symbol CC00185_cyto
- Dihomo_gamma_linolenate [micro]: symbol CC02296_micro
- Tetracosatetraenoic_acid [ext]: symbol CC00029_ext
- Succinate [cyto]: symbol CC00269_cyto
- PI182_202 [lyso]: symbol CC00131_lyso
- CDP_DG182_181 [cyto]: symbol CC02462_cyto
- TAG180_181_182 [lyso]: symbol CC00162_lyso
- Ribose [ext]: symbol CC00339_ext
- FADH2 [peroxy]: symbol CC00990_peroxy
- dATP [cyto]: symbol CC00349_cyto
- CDP_DG182_203 [cyto]: symbol CC00082_cyto
- TAG180_181_181 [lyso]: symbol CC00161_lyso
- PC160_161 [mito]: symbol CC00094_mito
- Ethanolamine [cyto]: symbol CC00400_cyto
- PS225_226 [micro]: symbol CC00092_micro
- Glucose_6P [micro]: symbol CC00314_micro
- Eicosatetraenoic_acid [ext]: symbol CC00026_ext
- Glycogenin_G7G1 [cyto]: symbol CC02328_cyto
- stearidonic acid [cyto]: symbol CC02423_cyto
- LDL [lyso]: symbol CC02174_lyso
- VLDL [ext]: symbol CC02160_ext
- Geranyl_PP [cyto]: symbol CC00508_cyto
- dTDP [cyto]: symbol CC00527_cyto
- 6_Pyruvoyltetrahydropterin [cyto]: symbol CC01379_cyto
- PI180_181 [micro]: symbol CC00127_micro
- Deoxyadenosine [cyto]: symbol CC00651_cyto
- TAG182_202_226 [lyso]: symbol CC00191_lyso
- PI225_226 [mito]: symbol CC00132_mito
- PC182_202 [cyto]: symbol CC00099_cyto
- PS160_161 [cyto]: symbol CC00086_cyto
- Oxalate [mito]: symbol CC00415_mito
- Saccharopine [mito]: symbol CC00583_mito
- Pyruvate [cyto]: symbol CC00252_cyto
- Asparagine [cyto]: symbol CC00368_cyto
- Tyrosine [cyto]: symbol CC00305_cyto
- Fumarylacetoacetate [cyto]: symbol CC00868_cyto
- L_Carnitine [ext]: symbol CC00490_ext
- 2_Methyl_3_oxopropanoate [mito]: symbol CC00516_mito
- Docosatetraenoyl_CoA [mito]: symbol CC00143_mito
- LPC00_181 [cyto]: symbol CC00212_cyto
- L_Formylkynurenine [cyto]: symbol CC01205_cyto
- PE182_203 [mito]: symbol CC00106_mito
- PI203_204 [lyso]: symbol CC00133_lyso
- 4_Aminobutanal [cyto]: symbol CC00648_cyto
- H2O2 [cyto]: symbol CC00256_cyto
- Pyridoxamine [ext]: symbol CC00636_ext
- TAG225_226_226 [cyto]: symbol CC00192_cyto
- NADP+ [cyto]: symbol CC00236_cyto
- Histamine [ext]: symbol CC00543_ext
- NAD+ [peroxy]: symbol CC00233_peroxy
- Phenylpyruvate [mito]: symbol CC00381_mito
- Eicosapentaenoic_acid [mito]: symbol CC00025_mito
- PE180_181 [lyso]: symbol CC00103_lyso
- Oleoyl_CoA [cyto]: symbol CC00620_cyto
- Lanosterol [cyto]: symbol CC01053_cyto
- _S__Dihydroorotate [mito]: symbol CC00505_mito

Reactions
1. TAG160_161_205@cyto __> TAG160_161_205@golgi : TAG160_161_205 [cyto] => TAG160_161_205 [micro]
2. TAG160_161_205@lyso __> TAG160_161_205@endo : TAG160_161_205 [lyso] => TAG160_161_205 [micro]
3. Riboflavin@ext <=> Riboflavin@cyto : Riboflavin [ext] <=> Riboflavin [cyto]
4. D_3_Amino_isobutanoate + AKG <=> 2_Methyl_3_oxopropanoate + Glutamate : D_3_Amino_isobutanoate [mito] + AKG [mito] <=> 2_Methyl_3_oxopropanoate [mito] + Glutamate [mito]
5. 5,10_Methylene_THF + Glycine <=> THF + Serine : 5,10_Methylene_THF [cyto] + Glycine [cyto] <=> THF [cyto] + Serine [cyto]
6. PC180_181 __> LPC00_181 + Stearate : PC180_181 [lyso] => LPC00_181 [lyso] + Stearate [lyso]
7. PC180_181 __> LPC00_181 + Stearate : PC180_181 [cyto] => LPC00_181 [cyto] + Stearate [cyto]
8. CDP_DG182_181 + PG182_181 __> CMP + CL182_181_181_181 : CDP_DG182_181 [mito] + PG182_181 [mito] => CMP [mito] + CL182_181_181_181 [mito]
9. TAG182_202_204@lyso __> TAG182_202_204@endo : TAG182_202_204 [lyso] => TAG182_202_204 [micro]
10. TAG182_202_204@cyto __> TAG182_202_204@golgi : TAG182_202_204 [cyto] => TAG182_202_204 [micro]
11. 2 Succinate + O2 + 4 ADP __> 2 Fumarate + 4 ATP : 2 Succinate [mito] + O2 [mito] + 4 ADP [mito] => 2 Fumarate [mito] + 4 ATP [mito]
12. Guanine __> Xanthine + NH3 : Guanine [cyto] => Xanthine [cyto] + NH3 [cyto]
13. Guanine __> Xanthine + NH3 : Guanine [mito] => Xanthine [mito] + NH3 [mito]
14. PC182_202 __> LPC182_00 + Eicosadienoic_acid : PC182_202 [cyto] => LPC182_00 [cyto] + Eicosadienoic_acid [cyto]
15. PC182_202 __> LPC182_00 + Eicosadienoic_acid : PC182_202 [lyso] => LPC182_00 [lyso] + Eicosadienoic_acid [lyso]
16. S_Adenosylmethioninamine + Spermidine __> 5_Methylthioadenosine + Spermine : S_Adenosylmethioninamine [cyto] + Spermidine [cyto] => 5_Methylthioadenosine [cyto] + Spermine [cyto]
17. 3_Oxooctanoyl_ACP + NADPH __> _R__3_Hydroxyoctanoyl_ACP + NADP+ : 3_Oxooctanoyl_ACP [cyto] + NADPH [cyto] => _R__3_Hydroxyoctanoyl_ACP [cyto] + NADP+ [cyto]
18. 2_Oxo_3_methylvalerate + CoA + NAD+ __> 2_Methylbutyryl_CoA + NADH : 2_Oxo_3_methylvalerate [mito] + CoA [mito] + NAD+ [mito] => 2_Methylbutyryl_CoA [mito] + NADH [mito]
19. Ethanolamine_P __> Acetaldehyde + NH3 : Ethanolamine_P [cyto] => Acetaldehyde [cyto] + NH3 [cyto]
20. PI180_181@cyto __> PI180_181@lyso : PI180_181 [cyto] => PI180_181 [lyso]
21. PI180_181@cyto __> PI180_181@micro : PI180_181 [cyto] => PI180_181 [micro]
22. PI180_181@micro __> PI180_181@mito : PI180_181 [micro] => PI180_181 [mito]
23. PI180_181@lyso __> PI180_181@micro : PI180_181 [lyso] => PI180_181 [micro]
24. CDP_DG204_222 + Inositol __> PI204_224 + CMP : CDP_DG204_222 [cyto] + Inositol [cyto] => PI204_224 [cyto] + CMP [cyto]
25. Sedoheptulose_7P + Thiamin_PP <=> 2__1,2_Dihydroxyethyl__TPP + Ribose_5P : Sedoheptulose_7P [cyto] + Thiamin_PP [cyto] <=> 2__1,2_Dihydroxyethyl__TPP [cyto] + Ribose_5P [cyto]
26. 3_Phosphoserine __> Serine : 3_Phosphoserine [cyto] => Serine [cyto]
27. 3_Oxohexadecanoyl_ACP + NADPH __> _R__3_Hydroxypalmitoyl_ACP + NADP+ : 3_Oxohexadecanoyl_ACP [cyto] + NADPH [cyto] => _R__3_Hydroxypalmitoyl_ACP [cyto] + NADP+ [cyto]
28. PC182_204@lyso __> PC182_204@endo : PC182_204 [lyso] => PC182_204 [micro]
29. PC182_204@cyto __> PC182_204@endo : PC182_204 [cyto] => PC182_204 [micro]
30. PC182_204@endo __> PC182_204@mito : PC182_204 [micro] => PC182_204 [mito]
31. Deoxyguanosine@ext __> Deoxyguanosine@cyto : Deoxyguanosine [ext] => Deoxyguanosine [cyto]
32. Deoxyguanosine@cyto <=> Deoxyguanosine@mito : Deoxyguanosine [cyto] <=> Deoxyguanosine [mito]
33. Dihomo_gamma_linolenoyl_CoA + sn_Glycerol_3P __> CoA + 1MG203_3P : Dihomo_gamma_linolenoyl_CoA [cyto] + sn_Glycerol_3P [cyto] => CoA [cyto] + 1MG203_3P [cyto]
34. Dihomo_gamma_linolenoyl_CoA + sn_Glycerol_3P __> CoA + 1MG203_3P : Dihomo_gamma_linolenoyl_CoA [mito] + sn_Glycerol_3P [mito] => CoA [mito] + 1MG203_3P [mito]
35. Asparagine __> Aspartate + NH3 : Asparagine [cyto] => Aspartate [cyto] + NH3 [cyto]
36. SM_d181_160 __> Cerd181_160 + Phosphocholine : SM_d181_160 [cyto] => Cerd181_160 [cyto] + Phosphocholine [cyto]
37. SM_d181_160 __> Cerd181_160 + Phosphocholine : SM_d181_160 [lyso] => Cerd181_160 [lyso] + Phosphocholine [lyso]
38. PI182_204@lyso __> PI182_204@micro : PI182_204 [lyso] => PI182_204 [micro]
39. PI182_204@cyto __> PI182_204@micro : PI182_204 [cyto] => PI182_204 [micro]
40. PI182_204@cyto __> PI182_204@lyso : PI182_204 [cyto] => PI182_204 [lyso]
41. PI182_204@micro __> PI182_204@mito : PI182_204 [micro] => PI182_204 [mito]
42. Glucono_1,5_lactone_6P <=> 6_Phospho_D_gluconate : Glucono_1,5_lactone_6P [micro] <=> 6_Phospho_D_gluconate [micro]
43. Glucono_1,5_lactone_6P <=> 6_Phospho_D_gluconate : Glucono_1,5_lactone_6P [cyto] <=> 6_Phospho_D_gluconate [cyto]
44. UDP_xylose@cyto + UMP@endo <=> UDP_xylose@endo + UMP@cyto : UDP_xylose [cyto] + UMP [micro] <=> UDP_xylose [micro] + UMP [cyto]
45. SM_d181_180 __> Cerd181_180 + Phosphocholine : SM_d181_180 [lyso] => Cerd181_180 [lyso] + Phosphocholine [lyso]
46. SM_d181_180 __> Cerd181_180 + Phosphocholine : SM_d181_180 [cyto] => Cerd181_180 [cyto] + Phosphocholine [cyto]
47. Lysine@cyto __> Lysine@mito : Lysine [cyto] => Lysine [mito]
48. Lysine@ext <=> Lysine@cyto : Lysine [ext] <=> Lysine [cyto]
49. Dihomo_gamma_linolenoyl_CoA@cyto __> Dihomo_gamma_linolenoyl_CoA@mito : Dihomo_gamma_linolenoyl_CoA [cyto] => Dihomo_gamma_linolenoyl_CoA [mito]
50. Eicosapentaenoyl_CoA + DG180_181 __> TAG180_181_205 + CoA : Eicosapentaenoyl_CoA [cyto] + DG180_181 [cyto] => TAG180_181_205 [cyto] + CoA [cyto]
51. NAD+ + Malate __> Pyruvate + NADH : NAD+ [mito] + Malate [mito] => Pyruvate [mito] + NADH [mito]
52. PI180_181 __> Inositol_1P + DG180_181 : PI180_181 [lyso] => Inositol_1P [lyso] + DG180_181 [lyso]
53. PI180_181 __> Inositol_1P + DG180_181 : PI180_181 [cyto] => Inositol_1P [cyto] + DG180_181 [cyto]
54. Glycerol@cyto <=> Glycerol@ext : Glycerol [cyto] <=> Glycerol [ext]
55. Glycerol@cyto <=> Glycerol@mito : Glycerol [cyto] <=> Glycerol [mito]
56. 2_Deoxy_D_ribose_5P + ADP <=> Thyminose + ATP : 2_Deoxy_D_ribose_5P [cyto] + ADP [cyto] <=> Thyminose [cyto] + ATP [cyto]
57. Threonine@ext __> Threonine@cyto : Threonine [ext] => Threonine [cyto]
58. Threonine@cyto __> Threonine@mito : Threonine [cyto] => Threonine [mito]
59. CTP + DG180_181_P __> CDP_DG180_181 : CTP [mito] + DG180_181_P [mito] => CDP_DG180_181 [mito]
60. CTP + DG180_181_P __> CDP_DG180_181 : CTP [cyto] + DG180_181_P [cyto] => CDP_DG180_181 [cyto]
61. Guanosine __> Xanthosine + NH3 : Guanosine [cyto] => Xanthosine [cyto] + NH3 [cyto]
62. Citrate@cyto + Succinate@mito __> Citrate@mito + Succinate@cyto : Citrate [cyto] + Succinate [mito] => Citrate [mito] + Succinate [cyto]
63. PI182_203@cyto __> PI182_203@lyso : PI182_203 [cyto] => PI182_203 [lyso]
64. PI182_203@cyto __> PI182_203@micro : PI182_203 [cyto] => PI182_203 [micro]
65. PI182_203@micro __> PI182_203@mito : PI182_203 [micro] => PI182_203 [mito]
66. PI182_203@lyso __> PI182_203@micro : PI182_203 [lyso] => PI182_203 [micro]
67. Sarcosine@cyto __> Sarcosine@mito : Sarcosine [cyto] => Sarcosine [mito]
68. Sarcosine@ext __> Sarcosine@cyto : Sarcosine [ext] => Sarcosine [cyto]
69. SAM + Histamine <=> SAH + N_Methylhistamine : SAM [cyto] + Histamine [cyto] <=> SAH [cyto] + N_Methylhistamine [cyto]
70. ATP + gamma_Glutamyl_cysteine + Glycine __> ADP + GSH : ATP [cyto] + gamma_Glutamyl_cysteine [cyto] + Glycine [cyto] => ADP [cyto] + GSH [cyto]
71. Choline __> Betaine aldehyde : Choline [mito] => Betaine aldehyde [mito]
72. Lactose __> Glucose + Galactose : Lactose [lyso] => Glucose [lyso] + Galactose [lyso]
73. PS182_204@lyso <=> PS182_204@endo : PS182_204 [lyso] <=> PS182_204 [micro]
74. PS182_204@cyto <=> PS182_204@endo : PS182_204 [cyto] <=> PS182_204 [micro]
75. PS182_204@endo <=> PS182_204@mito : PS182_204 [micro] <=> PS182_204 [mito]
76. 1MG180_3P + Oleoyl_CoA __> DG180_181_P + CoA : 1MG180_3P [mito] + Oleoyl_CoA [mito] => DG180_181_P [mito] + CoA [mito]
77. 1MG180_3P + Oleoyl_CoA __> DG180_181_P + CoA : 1MG180_3P [cyto] + Oleoyl_CoA [cyto] => DG180_181_P [cyto] + CoA [cyto]
78. Malate <=> Fumarate : Malate [mito] <=> Fumarate [mito]
79. Malate <=> Fumarate : Malate [cyto] <=> Fumarate [cyto]
80. Oxalosuccinate <=> AKG : Oxalosuccinate [mito] <=> AKG [mito]
81. Oxalosuccinate <=> AKG : Oxalosuccinate [cyto] <=> AKG [cyto]
82. Pyruvate@cyto __> Pyruvate@peroxy : Pyruvate [cyto] => Pyruvate [peroxy]
83. Pyruvate@peroxy __> Pyruvate@cyto : Pyruvate [peroxy] => Pyruvate [cyto]
84. Pyruvate@ext <=> Pyruvate@cyto : Pyruvate [ext] <=> Pyruvate [cyto]
85. Pyruvate@cyto __> Pyruvate@mito : Pyruvate [cyto] => Pyruvate [mito]
86. Glucose + ATP __> Glucose_6P + ADP : Glucose [cyto] + ATP [cyto] => Glucose_6P [cyto] + ADP [cyto]
87. Acetyl_CoA + ACP <=> CoA + Acetyl_ACP : Acetyl_CoA [cyto] + ACP [cyto] <=> CoA [cyto] + Acetyl_ACP [cyto]
88. Triacylglycerol_pool __> TAG160_161_224 : Triacylglycerol_pool [lyso] => TAG160_161_224 [lyso]
89. ATP + Glycerone __> ADP + DHAP : ATP [cyto] + Glycerone [cyto] => ADP [cyto] + DHAP [cyto]
90. ATP + Pyruvate __> ADP + OAA : ATP [mito] + Pyruvate [mito] => ADP [mito] + OAA [mito]
91. 3_Hydroxystearoyl_ACP <=> _2E__Octadecenoyl_ACP : 3_Hydroxystearoyl_ACP [cyto] <=> _2E__Octadecenoyl_ACP [cyto]
92. Glycogenin_G4G4 __> Glycogenin_G7G1 : Glycogenin_G4G4 [cyto] => Glycogenin_G7G1 [cyto]
93. Docosatetraenoyl_CoA + sn_Glycerol_3P __> CoA + 1MG224_3P : Docosatetraenoyl_CoA [cyto] + sn_Glycerol_3P [cyto] => CoA [cyto] + 1MG224_3P [cyto]
94. Docosatetraenoyl_CoA + sn_Glycerol_3P __> CoA + 1MG224_3P : Docosatetraenoyl_CoA [mito] + sn_Glycerol_3P [mito] => CoA [mito] + 1MG224_3P [mito]
95. Cholesterol_ester_gla __> Cholesterol + gamma_Linolenate : Cholesterol_ester_gla [lyso] => Cholesterol [lyso] + gamma_Linolenate [lyso]
96. Cholesterol_ester_gla __> Cholesterol + gamma_Linolenate : Cholesterol_ester_gla [cyto] => Cholesterol [cyto] + gamma_Linolenate [cyto]
97. Cholesterol_ester_gla __> Cholesterol + gamma_Linolenate : Cholesterol_ester_gla [micro] => Cholesterol [micro] + gamma_Linolenate [micro]
98. TAG160_161_181 __> Oleate + DG160_161 : TAG160_161_181 [cyto] => Oleate [cyto] + DG160_161 [cyto]
99. Dodecanoyl_ACP + Malonyl_ACP __> 3_Oxotetradecanoyl_ACP + ACP : Dodecanoyl_ACP [cyto] + Malonyl_ACP [cyto] => 3_Oxotetradecanoyl_ACP [cyto] + ACP [cyto]
100. Decanoyl_ACP + Malonyl_ACP __> 3_Oxododecanoyl_ACP + ACP : Decanoyl_ACP [cyto] + Malonyl_ACP [cyto] => 3_Oxododecanoyl_ACP [cyto] + ACP [cyto]
101. Octanoyl_ACP + Malonyl_ACP __> 3_Oxodecanoyl_ACP + ACP : Octanoyl_ACP [cyto] + Malonyl_ACP [cyto] => 3_Oxodecanoyl_ACP [cyto] + ACP [cyto]
102. ATP + Succinate + CoA __> ADP + Succinyl_CoA : ATP [mito] + Succinate [mito] + CoA [mito] => ADP [mito] + Succinyl_CoA [mito]
103. 3_Methyl_2_oxobutyrate + Lipoamide __> S__2_Methylpropanoyl__dihydrolipoamide : 3_Methyl_2_oxobutyrate [mito] + Lipoamide [mito] => S__2_Methylpropanoyl__dihydrolipoamide [mito]
104. Cholesterol_ester_ala __> Cholesterol + Linolenate : Cholesterol_ester_ala [cyto] => Cholesterol [cyto] + Linolenate [cyto]
105. Cholesterol_ester_ala __> Cholesterol + Linolenate : Cholesterol_ester_ala [micro] => Cholesterol [micro] + Linolenate [micro]
106. Cholesterol_ester_ala __> Cholesterol + Linolenate : Cholesterol_ester_ala [lyso] => Cholesterol [lyso] + Linolenate [lyso]
107. 3 CoA + Lignoceroyl_CoA + 3 O2 + 3 NAD+ __> 3 Acetyl_CoA + 3 NADH + Stearoyl_CoA : 3 CoA [peroxy] + Lignoceroyl_CoA [peroxy] + 3 O2 [peroxy] + 3 NAD+ [peroxy] => 3 Acetyl_CoA [peroxy] + 3 NADH [peroxy] + Stearoyl_CoA [peroxy]
108. CoA + NAD+ + O2 + Tetracosatetraenoyl_CoA __> Acetyl_CoA + Docosatetraenoyl_CoA + NADH : CoA [peroxy] + NAD+ [peroxy] + O2 [peroxy] + Tetracosatetraenoyl_CoA [peroxy] => Acetyl_CoA [peroxy] + Docosatetraenoyl_CoA [peroxy] + NADH [peroxy]
109. CMP_N_acetylneuraminate + C00237 + NADH __> CMP_NeuNGc + NAD+ : CMP_N_acetylneuraminate [cyto] + CO [cyto] + NADH [cyto] => CMP_NeuNGc [cyto] + NAD+ [cyto]
110. Citrate@ext __> Citrate@cyto : Citrate [ext] => Citrate [cyto]
111. O2._@mito <=> O2._@cyto : O2. [mito] <=> O2. [cyto]
112. Cholesterol_ester_lin __> Cholesterol_ester_pool : Cholesterol_ester_lin [lyso] => Cholesterol_ester_pool [lyso]
113. Cholesterol_ester_lin __> Cholesterol_ester_pool : Cholesterol_ester_lin [cyto] => Cholesterol_ester_pool [cyto]
114. PS180_181 __> PE180_181 : PS180_181 [mito] => PE180_181 [mito]
115. PS180_181 __> PE180_181 : PS180_181 [lyso] => PE180_181 [lyso]
116. CDP_choline + DG204_224 __> PC204_224 + CMP : CDP_choline [cyto] + DG204_224 [cyto] => PC204_224 [cyto] + CMP [cyto]
117. Sphinganine + Palmitoyl_CoA __> Cerd180_160 + CoA : Sphinganine [cyto] + Palmitoyl_CoA [cyto] => Cerd180_160 [cyto] + CoA [cyto]
118. Triacylglycerol_pool __> TAG225_226_226 : Triacylglycerol_pool [lyso] => TAG225_226_226 [lyso]
119. Kynurenine <=> Anthranilate + Alanine : Kynurenine [cyto] <=> Anthranilate [cyto] + Alanine [cyto]
120. Cerd180_160 + O2 + NADPH __> Cerd181_160 + NADP+ : Cerd180_160 [cyto] + O2 [cyto] + NADPH [cyto] => Cerd181_160 [cyto] + NADP+ [cyto]
121. Glucono_1,5_lactone_6P@peroxy __> Glucono_1,5_lactone_6P@cyto : Glucono_1,5_lactone_6P [peroxy] => Glucono_1,5_lactone_6P [cyto]
122. GTP + IMP + Aspartate __> GDP + Adenylosuccinate : GTP [cyto] + IMP [cyto] + Aspartate [cyto] => GDP [cyto] + Adenylosuccinate [cyto]
123. L_Carnitine@mito __> L_Carnitine@cyto : L_Carnitine [mito] => L_Carnitine [cyto]
124. L_Carnitine@ext __> L_Carnitine@cyto : L_Carnitine [ext] => L_Carnitine [cyto]
125. L_Carnitine@cyto __> L_Carnitine@micro : L_Carnitine [cyto] => L_Carnitine [micro]
126. L_Carnitine@cyto __> L_Carnitine@peroxy : L_Carnitine [cyto] => L_Carnitine [peroxy]
127. Thioredoxin + ADP __> dADP + Oxidized thioredoxin : Thioredoxin [mito] + ADP [mito] => dADP [mito] + Oxidized thioredoxin [mito]
128. Thioredoxin + ADP __> dADP + Oxidized thioredoxin : Thioredoxin [cyto] + ADP [cyto] => dADP [cyto] + Oxidized thioredoxin [cyto]
129. L_Lactate@cyto __> L_Lactate@mito : L_Lactate [cyto] => L_Lactate [mito]
130. L_Lactate@ext <=> L_Lactate@cyto : L_Lactate [ext] <=> L_Lactate [cyto]
131. L_Lactate@cyto __> L_Lactate@peroxy : L_Lactate [cyto] => L_Lactate [peroxy]
132. NADPH + 3_Oxohexanoyl_ACP __> D_3_Hydroxyhexanoyl_ACP + NADP+ : NADPH [cyto] + 3_Oxohexanoyl_ACP [cyto] => D_3_Hydroxyhexanoyl_ACP [cyto] + NADP+ [cyto]
133. 2_Oxoglutaramate __> AKG + NH3 : 2_Oxoglutaramate [cyto] => AKG [cyto] + NH3 [cyto]
134. 2_Oxoglutaramate __> AKG + NH3 : 2_Oxoglutaramate [mito] => AKG [mito] + NH3 [mito]
135. Glutamate@cyto + Aspartate@mito __> Glutamate@mito + Aspartate@cyto : Glutamate [cyto] + Aspartate [mito] => Glutamate [mito] + Aspartate [cyto]
136. ATP + Acetate __> Acetyl adenylate : ATP [cyto] + Acetate [cyto] => Acetyl adenylate [cyto]
137. ATP + 5_Phosphoribosylamine + Glycine __> ADP + GAR : ATP [cyto] + 5_Phosphoribosylamine [cyto] + Glycine [cyto] => ADP [cyto] + GAR [cyto]
138. UDP_glucose __> Glucose_1P + UMP : UDP_glucose [cyto] => Glucose_1P [cyto] + UMP [cyto]
139. 3_Ureidopropionate __> beta_Alanine + NH3 : 3_Ureidopropionate [cyto] => beta_Alanine [cyto] + NH3 [cyto]
140. beta_Alanine + AKG <=> Glutamate + 3_Oxopropanoate : beta_Alanine [mito] + AKG [mito] <=> Glutamate [mito] + 3_Oxopropanoate [mito]
141. Spermidine@mito <=> Spermidine@cyto : Spermidine [mito] <=> Spermidine [cyto]
142. Spermidine@cyto <=> Spermidine@ext : Spermidine [cyto] <=> Spermidine [ext]
143. PI182_202 __> Inositol_1P + DG182_202 : PI182_202 [cyto] => Inositol_1P [cyto] + DG182_202 [cyto]
144. PI182_202 __> Inositol_1P + DG182_202 : PI182_202 [lyso] => Inositol_1P [lyso] + DG182_202 [lyso]
145. ACP + Malonyl_CoA <=> CoA + Malonyl_ACP : ACP [cyto] + Malonyl_CoA [cyto] <=> CoA [cyto] + Malonyl_ACP [cyto]
146. Taurine@cyto <=> Taurine@mito : Taurine [cyto] <=> Taurine [mito]
147. Taurine@ext <=> Taurine@cyto : Taurine [ext] <=> Taurine [cyto]
148. Taurine@cyto <=> Taurine@peroxy : Taurine [cyto] <=> Taurine [peroxy]
149. PS225_226 __> PE225_226 : PS225_226 [lyso] => PE225_226 [lyso]
150. PS225_226 __> PE225_226 : PS225_226 [mito] => PE225_226 [mito]
151. LPC204_00@lyso __> LPC204_00@endo : LPC204_00 [lyso] => LPC204_00 [micro]
152. LPC204_00@cyto __> LPC204_00@golgi : LPC204_00 [cyto] => LPC204_00 [micro]
153. 5,10_Methylene_THF + NADPH __> 5_Methyl_THF + NADP+ : 5,10_Methylene_THF [cyto] + NADPH [cyto] => 5_Methyl_THF [cyto] + NADP+ [cyto]
154. ATP + CMP <=> ADP + CDP : ATP [cyto] + CMP [cyto] <=> ADP [cyto] + CDP [cyto]
155. ATP + CMP <=> ADP + CDP : ATP [mito] + CMP [mito] <=> ADP [mito] + CDP [mito]
156. CDP_DG182_183 + sn_Glycerol_3P __> PGP182_183 + CMP : CDP_DG182_183 [mito] + sn_Glycerol_3P [mito] => PGP182_183 [mito] + CMP [mito]
157. Acetaldehyde + NAD+ __> Acetate + NADH : Acetaldehyde [cyto] + NAD+ [cyto] => Acetate [cyto] + NADH [cyto]
158. gamma_Glutamyl_cysteine __> Cysteine + 5_Oxoproline : gamma_Glutamyl_cysteine [cyto] => Cysteine [cyto] + 5_Oxoproline [cyto]
159. Oxidized thioredoxin + NADPH __> Thioredoxin + NADP+ : Oxidized thioredoxin [mito] + NADPH [mito] => Thioredoxin [mito] + NADP+ [mito]
160. Oxidized thioredoxin + NADPH __> Thioredoxin + NADP+ : Oxidized thioredoxin [cyto] + NADPH [cyto] => Thioredoxin [cyto] + NADP+ [cyto]
161. UDP_N_acetyl_D_galactosamine@cyto + UMP@golgi __> UDP_N_acetyl_D_galactosamine@golgi + UMP@cyto : UDP_N_acetyl_D_galactosamine [cyto] + UMP [micro] => UDP_N_acetyl_D_galactosamine [micro] + UMP [cyto]
162. GDP_mannose __> GDP_4_dehydro_6_deoxy_D_mannose : GDP_mannose [cyto] => GDP_4_dehydro_6_deoxy_D_mannose [cyto]
163. PC225_226@lyso __> PC225_226@endo : PC225_226 [lyso] => PC225_226 [micro]
164. PC225_226@cyto __> PC225_226@endo : PC225_226 [cyto] => PC225_226 [micro]
165. PC225_226@endo __> PC225_226@mito : PC225_226 [micro] => PC225_226 [mito]
166. 2 H2O2 __> O2 : 2 H2O2 [cyto] => O2 [cyto]
167. 2 H2O2 __> O2 : 2 H2O2 [peroxy] => O2 [peroxy]
168. 2 H2O2 __> O2 : 2 H2O2 [mito] => O2 [mito]
169. Histidine@cyto __> Histidine@mito : Histidine [cyto] => Histidine [mito]
170. Histidine@ext __> Histidine@cyto : Histidine [ext] => Histidine [cyto]
171. Deoxyadenosine <=> 2_Deoxy_D_ribose_1P + Adenine : Deoxyadenosine [cyto] <=> 2_Deoxy_D_ribose_1P [cyto] + Adenine [cyto]
172. Triacylglycerol_pool __> TAG203_204_205 : Triacylglycerol_pool [lyso] => TAG203_204_205 [lyso]
173. SAM + Tryptamine <=> SAH + N_Methyltryptamine : SAM [cyto] + Tryptamine [cyto] <=> SAH [cyto] + N_Methyltryptamine [cyto]
174. Glycogenin_G11 __> Glycogenin_G4G7 : Glycogenin_G11 [cyto] => Glycogenin_G4G7 [cyto]
175. ApoB100@lyso __> ApoB100@cyto : ApoB100 [lyso] => ApoB100 [cyto]
176. HMG_CoA + 2 NADPH __> _R__Mevalonate + CoA + 2 NADP+ : HMG_CoA [cyto] + 2 NADPH [cyto] => _R__Mevalonate [cyto] + CoA [cyto] + 2 NADP+ [cyto]
177. HMG_CoA + 2 NADPH __> _R__Mevalonate + CoA + 2 NADP+ : HMG_CoA [peroxy] + 2 NADPH [peroxy] => _R__Mevalonate [peroxy] + CoA [peroxy] + 2 NADP+ [peroxy]
178. 36 Alanine + Cysteine + 20 Aspartate + 60 Glutamate + Phenylalanine + 3 Glycine + 2 Histidine + 12 Isoleucine + 38 Lysine + 34 Leucine + 7 Methionine + 7 Asparagine + Proline + 15 Glutamine + 14 Arginine + 11 Serine + 9 Threonine + 8 Valine + 6 Tyrosine __> Tropomyosin_alpha3_chain : 36 Alanine [cyto] + Cysteine [cyto] + 20 Aspartate [cyto] + 60 Glutamate [cyto] + Phenylalanine [cyto] + 3 Glycine [cyto] + 2 Histidine [cyto] + 12 Isoleucine [cyto] + 38 Lysine [cyto] + 34 Leucine [cyto] + 7 Methionine [cyto] + 7 Asparagine [cyto] + 0 Proline [cyto] + 15 Glutamine [cyto] + 14 Arginine [cyto] + 11 Serine [cyto] + 9 Threonine [cyto] + 8 Valine [cyto] + 6 Tyrosine [cyto] => Tropomyosin_alpha3_chain [cyto]

This is Karlstaedt2012 - CardioNet, A Human Metabolic Network (BioModels MODEL1212040000).

Organism: Homo sapiens
Publication: PMID 22929619

Karlstaedt2012 - CardioNet, A Human Metabolic Network
CardioNet is a functionally validated metabolic network of the human cardiomyocyte that enables theorectical studies of cellular metabolic processes.
This model is described in the article:
CardioNet: A human metabolic network suited for the study of cardiomyocyte metabolism.
Karlstaedt A, Fliegner D, Kararigas G, Ruderisch HS, Regitz-Zagrosek V, Holzhütter HG.
BMC Syst Biol. 2012 Aug 29;6(1):114.
Abstract:
BACKGROUND: Availability of oxygen and nutrients in the coronary circulation is a crucial determinant of cardiac performance. Nutrient composition of coronary blood may significantly vary in specific physiological and pathological conditions, for example, administration of special diets, long-term starvation, physical exercise or diabetes. Quantitative analysis of cardiac metabolism from a systems biology perspective may help to a better understanding of the relationship between nutrient supply and efficiency of metabolic processes required for an adequate cardiac output. RESULTS:
Here we present CardioNet, the first large-scale reconstruction of the metabolic network of the human cardiomyocyte comprising 1793 metabolic reactions, including 560 transport processes in six compartments. We use flux-balance analysis to demonstrate the capability of the network to accomplish a set of 368 metabolic functions required for maintaining the structural and functional integrity of the cell. Taking the maintenance of ATP, biosynthesis of ceramide, cardiolipin and further important phospholipids as examples, we analyse how a changed supply of glucose, lactate, fatty acids and ketone bodies may influence the efficiency of these essential processes. CONCLUSIONS:
CardioNet is a functionally validated metabolic network of the human cardiomyocyte that enables theorectical studies of cellular metabolic processes crucial for the accomplishment of an adequate cardiac output. (part 3 of 10)